A biosynthetic gene cluster
Organism: Haliangium ochraceum DSM 14365 (NCBI taxon 502025)
Biosynthetic class: NRPS, Type I; PKS
Locus: CP001804.1, positions 1031546-1071265
Annotation: completeness unknown, quality questionable.

Genes, in cluster order
- Hoch_0798 (ACY13414.1; 4183 aa, + strand): amino acid adenylation domain protein. predicted role: biosynthetic; domain order Condensation_LCL - AMP-binding - PCP - PKS_KS(Modular-KS) - PKS_DH - PKS_KR - PKS_PP - PKS_KS(Modular-KS) - PKS_AT - PKS_DH - PKS_KR - ACP
- Hoch_0799 (ACY13415.1; 3045 aa, + strand): KR domain protein. predicted role: biosynthetic; domain order PKS_KS(Hybrid-KS) - PKS_AT - PKS_ER - PKS_KR - ACP - PKS_KS(Hybrid-KS) - PP-binding
- Hoch_0800 (ACY13416.1; 306 aa, + strand): hypothetical protein
- Hoch_0801 (ACY13417.1; 250 aa, - strand): hypothetical protein
- Hoch_0802 (ACY13418.1; 333 aa, - strand): putative transposase
- Hoch_0803 (ACY13419.1; 286 aa, - strand): hypothetical protein
- Hoch_0804 (ACY13420.1; 407 aa, - strand): cytochrome P450. predicted role: biosynthetic, additional; domains p450
- Hoch_0805 (ACY13421.1; 345 aa, - strand): Histone-arginine N-methyltransferase. EC 2.1.1.125
- Hoch_0806 (ACY13422.1; 726 aa, - strand): amine oxidase
- Hoch_0807 (ACY13423.1; 372 aa, - strand): conserved hypothetical protein
- Hoch_0808 (ACY13424.1; 58 aa, - strand): conserved hypothetical protein
- Hoch_0809 (ACY13425.1; 43 aa, - strand): hypothetical protein
- Hoch_0810 (ACY13426.1; 264 aa, + strand): hypothetical protein
- Hoch_0811 (ACY13427.1; 146 aa, + strand): hypothetical protein. domain order Polyketide_cyc2
- Hoch_0812 (ACY13428.1; 447 aa, + strand): cytochrome P450. predicted role: biosynthetic, additional; domains p450
- Hoch_0813 (ACY13429.1; 451 aa, + strand): cytochrome P450. predicted role: biosynthetic, additional; domains p450
- Hoch_0814 (ACY13430.1; 444 aa, + strand): cytochrome P450. predicted role: biosynthetic, additional; domains p450

References: PMID 26751435

This cluster makes haliamide (MIBiG BGC0001367).

Compounds
- haliamide: C19H25NO, 283.1936 Da; SMILES CC(C\C(C)=C\C=C\C(C)NC(=O)C1=CC=CC=C1)C=C; bioactivity: cytotoxic